Kinetic measurements of one enzymatic reaction
Arabidopsis thaliana: Hexosyltransferases (EC 2.4.1), UGT71C1 (O82381). Source: Substrate specificities of family 1 UGTs gained by domain swapping (PMID 19261311).
  - forward direction
Arabidopsis thaliana: Hexosyltransferases (EC 2.4.1), UGT71C1 (O82381), UGT71C2 (O82382). Source: Substrate specificities of family 1 UGTs gained by domain swapping (PMID 19261311).
  - forward direction
Arabidopsis thaliana: Hexosyltransferases (EC 2.4.1), UGT71C1 (O82381), UGT71E1 (Q6VAB2). Source: Substrate specificities of family 1 UGTs gained by domain swapping (PMID 19261311).
  - forward direction
Arabidopsis thaliana: Hexosyltransferases (EC 2.4.1), UGT71C2 (O82382). Source: Substrate specificities of family 1 UGTs gained by domain swapping (PMID 19261311).
  - forward direction
Arabidopsis thaliana: Hexosyltransferases (EC 2.4.1), UGT71C2 (O82382), UGT71E1 (Q6VAB2). Source: Substrate specificities of family 1 UGTs gained by domain swapping (PMID 19261311).
  - forward direction
Stevia rebaudiana: Hexosyltransferases (EC 2.4.1), UGT71E1 (Q6VAB2). Source: Substrate specificities of family 1 UGTs gained by domain swapping (PMID 19261311).
  - forward direction
Stevia rebaudiana: Hexosyltransferases (EC 2.4.1), UGT71E1 (Q6VAB2), UGT71C1 (O82381). Source: Substrate specificities of family 1 UGTs gained by domain swapping (PMID 19261311).
  - forward direction

Reaction: UDP-D-glucose + Curcumin <-> UDP + Curcumin 4'-O-beta-D-glucoside (SABIO-RK)